MNXR104005: Exchange of Retinal

Reaction: all-trans-retinal (MNXM1364167) [side 1] = all-trans-retinal (MNXM1364167) [side 2]
Mass and charge balanced. Transport between compartments.
Compounds:
- all-trans-retinal (MNXM1364167; chebi:17898), C20H28O, charge 0, SMILES CC1=C(/C=C/C(C)=C/C=C/C(C)=C/C=O)C(C)(C)CCC1

The same reaction in each source database:
- BiGG EX_retinal_e (Exchange of Retinal): All-trans-Retinal [model boundary] = All-trans-Retinal [extracellular]
- BiGG RETINALt (Transport of Retinal): All-trans-Retinal [extracellular] = All-trans-Retinal [cytosol]
- BiGG RETINALts (Retinal transport (eyespot)): All-trans-Retinal [s] = All-trans-Retinal [chloroplast]
- ModelSEED rxn34451 (retinal transport (eyespot); R_RETINALts): Retinal [outside] = Retinal [inside]
- VMH RETINALt: retinal [cytosol] => retinal [extracellular]
